Acetylsalicylic acid suppression of the PI3K pathway as a novel medical therapy for head and neck lymphatic malformations
Acetylsalicylic acid suppression of the PI3K pathway as a novel medical therapy for head and neck lymphatic malformations. Juliana Bonilla-Velez, et al. Int J Pediatr Otorhinolaryngol. ;151:110869-110869. PMC9632366, F1

Proposed Mechanisms of Action of Acetylsalicylic Acid on the Phosphatidylinositol 3-kinase Pathway.Lymphatic malformations are caused by somatic mutations in PIK3CA that lead to constitutive activation of the PI3K pathway. PI3K is a heterodimer comprised of the p85 regulatory subunit and p110 catalytic subunit, encoded by PIK3CA. The pathway is activated by signaling through the growth factor receptor tyrosine kinase on the cell membrane, which bind to and activate PI3K. PI3K is an enzyme that converts phosphatidylinositol-4,5- bisphosphate (PIP2) to phosphatidylinositol-3,4,5-trisphosphate (PIP3) leading to the activation of AKT by phosphorylation. Then AKT, TSC1/2 and mTORC1 signaling mediate gene expression leading to the downstream effects of this pathway. Therapeutic targets in the pathway are illustrated in red.Adapted from: Al-Olabi L, Polubothu S, Dowsett K et al. Mosaic RAS/MAPK variants cause sporadic vascular malformations which respond to targeted therapy. J Clin Invest. 2018; 128 (11):5185.; Liao X, Lochhead P, Nishihara R et al. Aspirin use, tumor PIK3CA mutation, and colorectal-cancer survival. N Engl J Med. 2012; 367 (17):1596–1606; Baron JA, Cole BF, Sandler RS et al. A randomized trial of aspirin to prevent colorectal adenomas. N Engl J Med. 2003; 348 (10):891–899.; Din FV, Valanciute A, Houde VP et al. Aspirin inhibits mTOR signaling, activates AMP-activated protein kinase, and induces autophagy in colorectal cancer cells. Gastroenterology. 2012; 142 (7):1504–1515 e1503. (For interpretation of the references to color in this figure legend, the reader is referred to the Web version of this article.)
